Reaction: NADH (MNXM10) + H(+) (MNXM1) + 2-oxopentanoate (MNXM4302) = 2-hydroxypentanoate (MNXM14267) + NAD(+) (MNXM8)
Mass and charge balanced.
Compounds:
- NADH (MNXM10; chebi:57945), C21H27N7O14P2, charge -2, SMILES NC(=O)C1=CN([C@@H]2O[C@H](COP(=O)([O-])OP(=O)([O-])OC[C@H]3O[C@@H](N4C=NC5=C4N=CN=C5N)[C@H](O)[C@@H]3O)[C@@H](O)[C@H]2O)C=CC1
- H(+) (MNXM1; mnx:PROTON), H, charge 1, SMILES [H+]
- 2-oxopentanoate (MNXM4302; chebi:28644), C5H7O3, charge -1, SMILES CCCC(=O)C(=O)[O-]
- 2-hydroxypentanoate (MNXM14267; chebi:60630), C5H9O3, charge -1, SMILES CCCC(O)C(=O)[O-]
- NAD(+) (MNXM8; chebi:57540), C21H26N7O14P2, charge -1, SMILES NC(=O)C1=CC=C[N+]([C@@H]2O[C@H](COP(=O)([O-])OP(=O)([O-])OC[C@H]3O[C@@H](N4C=NC5=C4N=CN=C5N)[C@H](O)[C@@H]3O)[C@@H](O)[C@H]2O)=C1

The same reaction in each source database:
- SABIO-RK: NADH + H+ + 2-Oxopentanoate = NAD+ + 2-Hydroxyvalerate

Names: L-lactate dehydrogenase; D-2-hydroxyacid dehydrogenase (NADP(+)); D-lactate dehydrogenase
EC numbers: 1.1; 1.1.1; 1.1.1.27 (L-lactate dehydrogenase); 1.1.1.272 (D-2-hydroxyacid dehydrogenase (NADP(+))); 1.1.1.28 (D-lactate dehydrogenase)
Source identifiers: SABIO-RK 9863
MetaNetX MNXR134068
